EC 3.6.1.74: mRNA 5'-phosphatase

Reaction catalysed:
- a 5'-end triphospho-ribonucleoside in mRNA + H2O = a 5'-end diphospho-ribonucleoside in mRNA + phosphate + H(+)
Other names: 5'-polynucleotidase; mRNA 5'-triphosphate monophosphatase; polynucleotide 5'-phosphohydrolase
Comments:
- The enzyme, found in eukaryotes and some plus strand RNA viruses (e.g. alphavirus), is involved in mRNA capping.
- Unlike the eukaryotic enzyme, the viral enzyme requires a purine in the first position of the mRNA.
- The human enzyme is a multi domain protein that also has the activity of EC 2.7.7.50.
Class: Hydrolases (EC 3.-.-.-) > Acting on acid anhydrides (EC 3.6.-.-) > In phosphorus-containing anhydrides (EC 3.6.1.-)
Rhea reactions: a 5'-end triphospho-ribonucleoside in mRNA + H2O = a 5'-end diphospho-ribonucleoside in mRNA + phosphate + H(+) (RHEA:67004)
Cofactors recorded on its proteins: Mg(2+) (56), Mn(2+) (35), a metal cation (2)
Pathways recorded on its proteins:
- mRNA processing; mRNA capping (6)

Swiss-Prot proteins (71 in 70 organisms):
- Acanthamoeba polyphaga mimivirus (APMV): MIMI_R382 (Q5UQX1)
- African swine fever virus (isolate Pig/Kenya/KEN-50/1950) (ASFV): Ken-113 (P0C995)
- African swine fever virus (isolate Tick/Malawi/Lil 20-1/1983) (ASFV): Mal-109 (Q65216)
- African swine fever virus (isolate Tick/South Africa/Pretoriuskop Pr4/1996) (ASFV): Pret-113 (P0C993)
- African swine fever virus (isolate Warthog/Namibia/Wart80/1980) (ASFV): War-111 (P0C994)
- African swine fever virus (strain Badajoz 1971 Vero-adapted) (Ba71V) (ASFV): Ba71V-101 (P32094)
- Alphavirus salmon subtype 1 (SAV1) (Salmon pancreas disease virus subtype 1): Q8JJX1
- Alphavirus salmon subtype 2 (SAV2) (Sleeping disease virus): Q8QL53
- Aura virus (AURAV): Q86924
- Autographa californica nuclear polyhedrosis virus (AcMNPV): LEF-4 (P41477)
- Barmah forest virus (BFV): P87515
- Bebaru virus (BEBV): H6STZ4
- Buggy Creek virus (BUGCV): H6STZ6
- Caenorhabditis elegans: cel-1 (Q17607)
- Camelpox virus (strain CMS): CMP103R (Q775U0)
- Camelpox virus (strain M-96): CMLV104 (Q8V2R8)
- Candida albicans (strain SC5314 / ATCC MYA-2876) (Yeast): CET1 (O93803)
- Candida glabrata (strain ATCC 2001 / BCRC 20586 / JCM 3761 / NBRC 0622 / NRRL Y-65 / CBS 138) (Yeast) (Nakaseomyces glabratus): CET1 (Q6FUZ2)
- Chikungunya virus (strain 37997) (CHIKV): Q5XXP4
- Chikungunya virus (strain S27-African prototype) (CHIKV): Q8JUX6
- Cowpox virus (strain Brighton Red) (CPV): CPXV118 (Q8QMV9)
- Cowpox virus (strain GRI-90 / Grishak) (CPV): E1R (Q80DX6)
- Cryptococcus deneoformans (strain JEC21 / ATCC MYA-565) (Cryptococcus neoformans var. neoformans serotype D): CET1 (Q5KEQ1)
- Danio rerio (Zebrafish) (Brachydanio rerio): rngtt (Q6NY98)
- Debaryomyces hansenii (strain ATCC 36239 / CBS 767 / BCRC 21394 / JCM 1990 / NBRC 0083 / IGC 2968) (Yeast) (Torulaspora hansenii): CET1 (Q6BND2)
- Eastern equine encephalitis virus (EEEV) (Eastern equine encephalomyelitis virus): Q66580
- Eastern equine encephalitis virus (strain Florida 91-469) (EEEV) (Eastern equine encephalomyelitis virus): Q4QXJ8
- Eastern equine encephalitis virus (strain PE-0.0155) (EEEV) (Eastern equine encephalomyelitis virus): Q306W6
- Eastern equine encephalitis virus (strain PE-3.0815) (EEEV) (Eastern equine encephalomyelitis virus): Q306W8
- Eilat virus (EILV): J9U6E6
- Eremothecium gossypii (strain ATCC 10895 / CBS 109.51 / FGSC 9923 / NRRL Y-1056) (Yeast) (Ashbya gossypii): CET1 (Q755F7)
- Fowlpox virus (strain NVSL) (FPV): FPV146 (Q9J584)
- Getah virus (GETV): Q5Y389
- Homo sapiens (Human): RNGTT (O60942)
- Kluyveromyces lactis (strain ATCC 8585 / CBS 2359 / DSM 70799 / NBRC 1267 / NRRL Y-1140 / WM37) (Yeast) (Candida sphaerica): CET1 (Q6CT22)
- Mayaro virus (strain Brazil) (MAYV): Q8QZ73
- Monkeypox virus (MPXV): OPG113 (A0A7H0DN85)
- Mus musculus (Mouse): Rngtt (O55236)
- Ndumu virus (NDUV): H6SU00
- O'nyong-nyong virus (strain Gulu) (ONNV): P13886
- O'nyong-nyong virus (strain Igbo Ora) (ONNV) (Igbo Ora virus): O90370
- O'nyong-nyong virus (strain SG650) (ONNV): O90368
- Orgyia pseudotsugata multicapsid polyhedrosis virus (OpMNPV): LEF-4 (O10340)
- Paramecium bursaria Chlorella virus 1 (PBCV-1): A449R (Q98500)
- Rabbit fibroma virus (strain Kasza) (RFV) (Shope fibroma virus (strain Kasza)): D3R (P25950)
- Ross river virus (strain NB5092) (RRV): P13887
- Ross river virus (strain T48) (RRV): P13888
- Saccharomyces cerevisiae (strain ATCC 204508 / S288c) (Baker's yeast): CET1 (O13297), CTL1 (Q03220)
- Sagiyama virus (SAGV): Q9JGL0
- Schizosaccharomyces pombe (strain 972 / ATCC 24843) (Fission yeast): pct1 (Q9P6Q6)
- Semliki forest virus (SFV): P08411
- Sindbis virus (SINV): P03317
- Sindbis virus subtype Ockelbo (strain Edsbyn 82-5) (OCKV) (Ockelbo virus): P27283
- Southern elephant seal virus (SESV): H6SU02
- Toxoplasma gondii (strain ATCC 50611 / Me49): TGME49_224650 (S8F0G9)
- Trypanosoma brucei brucei (strain 927/4 GUTat10.1): CET1 (Q582T2)
- Vaccinia virus (strain Ankara) (VACV): OPG113 (O57209)
- Vaccinia virus (strain Copenhagen) (VACV): OPG113 (P20979)
- Vaccinia virus (strain Tian Tan) (VACV): OPG113 (Q9JFA8)
- Vaccinia virus (strain Western Reserve) (VACV) (Vaccinia virus (strain WR)): OPG113 (P04298)
- Variola virus: D1R (P0DSX6)
- Variola virus (isolate Human/India/Ind3/1967) (VARV) (Smallpox virus): D1R (P0DSX5)
- Venezuelan equine encephalitis virus (VEEV): Q8V294
- Venezuelan equine encephalitis virus (strain 3880) (VEEV): P36327
- Venezuelan equine encephalitis virus (strain Mena II) (VEEV): Q9WJC7
- Venezuelan equine encephalitis virus (strain P676) (VEEV): P36328
- Venezuelan equine encephalitis virus (strain Trinidad donkey) (VEEV): P27282
- Western equine encephalitis virus (WEEV): P13896
- Whataroa virus (WHATV): H6SU08
- Yarrowia lipolytica (strain CLIB 122 / E 150) (Yeast) (Candida lipolytica): CET1 (Q6C2H4)
